A drug

Properties
- Formula: C27H29NO11. HCl
- Exact mass: 579.1507
- Mol weight: 579.98
- Source: Streptomyces peucetius

Efficacy
- Antineoplastic, Topoisomerase II inhibitor

Diseases
- Ovarian cancer
- AIDS-related Kaposi's sarcoma
- Multiple myeloma
- Acute lymphoblastic leukemia
- Acute myeloblastic leukemia
- Hodgkin lymphoma
- Non-Hodgkin lymphoma
- Breast cancer
- Wilms' tumor
- Neuroblastoma
- Soft tissue sarcoma
- Ovarian carcinoma
- Transitional cell bladder carcinoma
- Thyroid carcinoma
- Gastric carcinoma

Targets
- TOP2

Class
- Antineoplastic
- DG01682  Anthracycline antineoplastic
- DG01529  Topoisomerase inhibitor
- DG01527  Topoisomerase II inhibitor

The drug described above: Doxorubicin hydrochloride (JP19/USP)
KEGG drug D01275
Also called: Adriacin (TN); Adriamycin (TN); Doxil (TN); Rubex (TN)

Products
- DOXORUBICIN HYDROCHLORIDE (Amneal Pharmaceuticals LLC), DOXORUBICIN HYDROCHLORIDE (Actavis Pharma), DOXORUBICIN HYDROCHLORIDE (Athenex Pharmaceutical Division), DOXORUBICIN HYDROCHLORIDE (BluePoint Laboratories), DOXORUBICIN HYDROCHLORIDE (Cadila Healthcare Limited), DOXORUBICIN HYDROCHLORIDE (Dr. Reddy's Laboratories), DOXORUBICIN HYDROCHLORIDE (Dr. Reddy's Laboratories), DOXORUBICIN HYDROCHLORIDE (Fresenius Kabi USA), DOXORUBICIN HYDROCHLORIDE (Gland Pharma Limited), ADRIAMYCIN (Hikma Pharmaceuticals USA), ADRIAMYCIN (Hikma Pharmaceuticals USA), DOXORUBICIN HYDROCHLORIDE (Hikma Pharmaceuticals USA), DOXORUBICIN HYDROCHLORIDE (Hikma Pharmaceuticals USA), ADRIAMYCIN (Hikma Pharmaceuticals USA), DOXORUBICIN HYDROCHLORIDE (Hikma Pharmaceuticals USA), DOXORUBICIN HYDROCHLORIDE (Mylan Institutional LLC), DOXORUBICIN HYDROCHLORIDE (NorthStar RxLLC), DOXORUBICIN HYDROCHLORIDE (NorthStar RxLLC), DOXORUBICIN HYDROCHLORIDE (Northstar RxLLC), DOXORUBICIN HYDROCHLORIDE (Sun Pharmaceutical Industries), DOXORUBICIN HYDROCHLORIDE (Sun Pharmaceutical Industries), DOXORUBICIN HYDROCHLORIDE (Zydus Pharmaceuticals (USA))

Classification
- Anatomical Therapeutic Chemical (ATC) classification > L ANTINEOPLASTIC AND IMMUNOMODULATING AGENTS > L01 ANTINEOPLASTIC AGENTS > L01D CYTOTOXIC ANTIBIOTICS AND RELATED SUBSTANCES > L01DB Anthracyclines and related substances > L01DB01 Doxorubicin
- USP drug classification > Antineoplastics > Molecular Target Inhibitors > Topoisomerase Inhibitors > Doxorubicin
- Therapeutic category of drugs in Japan > 4  Agents affecting cellular function > 42  Antineoplastics > 423  Antibiotics > 4235  Anthracycline antibiotics
- Drug groups > Antineoplastic > DG01682  Anthracycline antineoplastic > DG00696  Doxorubicin
- Drug groups > Antineoplastic > DG01529  Topoisomerase inhibitor > DG01527  Topoisomerase II inhibitor > DG00696  Doxorubicin
- Target-based classification of drugs > Enzymes > Isomerases (EC5) > DNA topoisomerase > TOP2
- Drugs listed in the Japanese Pharmacopoeia > Chemicals
- New drug approvals in Europe [br08329.html] > European public assessment reports (EPAR) authorised medicine

Comment
- Therapeutic category: 4235
- ATC code: L01DB01
- Chemical structure group: DG00696
- Product (DG00696): D01275<JP/US>

Cross-references
- CAS: 25316-40-9
- PubChem: 7848338
- ChEBI: 31522
- LigandBox: D01275
- J-GLOBAL: J262.563F
